Candidate Mus musculus genes, from OCR of the figure and alias matching: Lipi, fa, soo

Caption: Yellow blocks represent expression particularly in mice while blue represent expression particular to human. Pink blocks represent expression in both organisms. The heat strips on the left of the colored bocks represent normalized signal intensity (P≤0.05, Red—expression in BAT, Blue—Expression in sWAT) in the respective tissue of LACA mouse. The heat strips on the left of the colored bocks represent normalized signal intensity (P≤0.05, Green—expression in BAT, Purple—Expression in sWAT) in the respective human tissues.
Paper: Microarray Based Gene Expression Analysis of Murine Brown and Subcutaneous Adipose Tissue: Significance with Human. Ritesh K. Baboota, et al. PLoS One. 2015;10(5):e0127701. PMC4444008, F2
Pathway figure: Microarray Based Gene Expression Analysis of Murine Brown and Subcutaneous Adipose Tissue: Significance with Human
